Candidate Homo sapiens genes, from OCR of the figure and alias matching: INPP4B, PI3, PDPK1, PTEN, KMT2D, CDK4, CDK6, CCND1, BRCA1

Caption: a | Classes of signalling resistance mechanisms to phosphatidylinositol 3-kinase (PI3K) inhibitors include (1) PTEN mutation, (2) AKT-independent activation of mTOR complex 1 (mTORC1) signalling by alternative kinases or via loss of negative regulators (such as subunits of the TSC complex), (3) INPP4B amplification leading to phosphatidylinositol 3-phosphate (PI(3)P)-mediated SGK signalling, (4) receptor tyrosine kinase (RTK) amplification or mutation, and (5) mTORC1 activation through crosstalk with other signalling pathways. b | Adaptive resistance mechanism to PI3K inhibitors in oestrogen receptor-positive (ER+) breast cancer cells, whereby PI3K inhibition decreases AKT phosphorylation of the histone H3 lysine 4 (H3K4) monomethyltransferase KMT2D, leading to KMT2D activation, H3K4 methylation and an open chromatin state at gene enhancers, and thus to increased ER-dependent transcription. c | Key targets (shown in green) upstream and downstream of PI3K–AKT that, when inhibited, might overcome resistance to PI3K pathway inhibitors. mTORC2, mTOR complex 2; PI(3,4)P2, phosphatidylinositol 3,4-bisphosphate; PIP2, phosphatidylinositol 4,5-bisphosphate; PIP3, phosphatidylinositol 3,4,5-trisphosphate; TKIs, tyrosine kinase inhibitors.
Paper: At a crossroads: how to translate the roles of PI3K in oncogenic and metabolic signalling into improvements in cancer therapy. Neil Vasan, et al. Nat Rev Clin Oncol. ;19(7):471-485. PMC11215755, F3
Pathway figure: Signalling and epigenetic mechanisms limiting the efficacy of PI3K inhibitors
